heterolactic fermentation I

Organism: Mycoplasma genitalium G37
Source: MgenCyc 16.0

Identifier: P122_PWY
Pathway class: Pathway
